# (GlcNAc)3 (Man)1
KEGG glycan G08896

Properties:
- Mass: 789.7
- Composition: (GlcNAc)3 (Man)1

Cross-references:
- CCSD
- GlyTouCan: G20382FE
- JCGGDB: JCGG-STR014343
